Complex: NUMB-TP53-MDM2 complex
Species: Homo sapiens
Database: CORUM
Description: NUMB enters in a tricomplex with p53 and the E3 ubiquitin ligase MDM2, thereby preventing ubiquitination and degradation of p53. This results in increased p53 protein levels and activity, and in regulation of p53-dependent phenotypes.
Functions: protein binding; Notch signaling pathway; signaling
Disease: In breast cancers, loss of NUMB expression causes increased activity of the receptor NOTCH. Thus, in these cancers, a single event-loss of NUMB expression determines activation of an oncogene (NOTCH) and attenuation of the p53 tumour suppressor pathway.
Purification: coimmunoprecipitation
Reference: PMID 18172499

Subunits (3):
- MDM2 (MDM2 proto-oncogene): E3 ubiquitin-protein ligase Mdm2
- NUMB (NUMB endocytic adaptor protein): Protein numb homolog
- TP53 (tumor protein p53): Cellular tumor antigen p53
